Ortholog: DZ domain-containing protein 1
KEGG ortholog K24057
Symbol: PDZK1, PDZD1

Functional classification
- KEGG Orthology (KO) > Brite Hierarchies > Protein families: signaling and cellular processes > Domain-containing proteins not elsewhere classified
- Domain-containing proteins not elsewhere classified > PDZ domain-containing proteins > Other PDZ domain-containing proteins

Genes in model organisms
- Homo sapiens (human): PDZK1
- Mus musculus (house mouse): Pdzk1
- Rattus norvegicus (rat): Pdzk1
- Danio rerio (zebrafish): pdzk1

References
- Tachibana K et al. Regulation of the human PDZK1 expression by peroxisome proliferator-activated receptor alpha. FEBS Lett 582:3884-8 (2008) doi:10.1016/j.febslet.2008.10.027
